# Glutamate (made or released through SLC1A7+GLS2)
Organism: Homo sapiens

Receptors in cell-cell communication lists:
1. GRIA1 (Glutamate receptor 1): listed by CellPhoneDB v5; Signaling by Glutamate; ligand-receptor
2. GRIA2 (Glutamate receptor 2): listed by CellPhoneDB v5; Signaling by Glutamate; ligand-receptor
3. GRIA3 (Glutamate receptor 3): listed by CellPhoneDB v5; Signaling by Glutamate; ligand-receptor
4. GRIA4 (Glutamate receptor 4): listed by CellPhoneDB v5; Signaling by Glutamate; ligand-receptor
5. GRIK1 (Glutamate receptor ionotropic, kainate 1): listed by CellPhoneDB v5; Signaling by Glutamate; ligand-receptor
6. GRIK1+GRIK4: listed by CellPhoneDB v5; Signaling by Glutamate; ligand-receptor
7. GRIK1+GRIK5: listed by CellPhoneDB v5; Signaling by Glutamate; ligand-receptor
8. GRIK2 (Glutamate receptor ionotropic, kainate 2): listed by CellPhoneDB v5; Signaling by Glutamate; ligand-receptor
9. GRIK2+GRIK4: listed by CellPhoneDB v5; Signaling by Glutamate; ligand-receptor
10. GRIK2+GRIK5: listed by CellPhoneDB v5; Signaling by Glutamate; ligand-receptor
11. GRIK3 (Glutamate receptor ionotropic, kainate 3): listed by CellPhoneDB v5; Signaling by Glutamate; ligand-receptor
12. GRIK3+GRIK4: listed by CellPhoneDB v5; Signaling by Glutamate; ligand-receptor
13. GRIK3+GRIK5: listed by CellPhoneDB v5; Signaling by Glutamate; ligand-receptor
14. GRIN1+GRIN2A: listed by CellPhoneDB v5; Signaling by Glutamate; ligand-receptor
15. GRIN1+GRIN2B: listed by CellPhoneDB v5; Signaling by Glutamate; ligand-receptor
16. GRIN1+GRIN2C: listed by CellPhoneDB v5; Signaling by Glutamate; ligand-receptor
17. GRIN1+GRIN2D: listed by CellPhoneDB v5; Signaling by Glutamate; ligand-receptor
18. GRM1 (Metabotropic glutamate receptor 1): listed by CellPhoneDB v5; Signaling by Glutamate; ligand-receptor
19. GRM2 (Metabotropic glutamate receptor 2): listed by CellPhoneDB v5; Signaling by Glutamate; ligand-receptor
20. GRM3 (Metabotropic glutamate receptor 3): listed by CellPhoneDB v5; Signaling by Glutamate; ligand-receptor
21. GRM4 (Metabotropic glutamate receptor 4): listed by CellPhoneDB v5; Signaling by Glutamate; ligand-receptor
22. GRM5 (Metabotropic glutamate receptor 5): listed by CellPhoneDB v5; Signaling by Glutamate; ligand-receptor
23. GRM6 (Metabotropic glutamate receptor 6): listed by CellPhoneDB v5; Signaling by Glutamate; ligand-receptor
24. GRM7 (Metabotropic glutamate receptor 7): listed by CellPhoneDB v5; Signaling by Glutamate; ligand-receptor
25. GRM8 (Metabotropic glutamate receptor 8): listed by CellPhoneDB v5; Signaling by Glutamate; ligand-receptor